Curated chemical-gene interactions, Comparative Toxicogenomics Database
Organism: Rattus norvegicus

The compound results in increased expression of mRNA:
- Dnm1l, Fis1, Mfn1, Mfn2, Opa1, Sod2 (PMID 33166663)

The compound results in decreased expression of protein:
- Atp5f1a, Ndufb8 (PMID 33166663)
- Epha2 (PMID 39348200)

The compound results in decreased phosphorylation of protein:
- Akt1 (PMID 39348200)

The compound results in increased cleavage of protein:
- Parp1 (PMID 39348200)

Interactions in context:
- benzyloxycarbonylvalyl-alanyl-aspartyl fluoromethyl ketone inhibits the reaction [the compound results in increased cleavage of PARP1 protein] (PMID 39348200)
- schizandrin C inhibits the reaction [the compound results in increased cleavage of PARP1 protein] (PMID 39348200)

Effects on cell and tissue processes:
- the compound results in increased apoptotic chromosome condensation, in Myocytes, Cardiac, Cell Line (PMID 39348200)
- 6-ketocholestanol inhibits the reaction [the compound results in decreased ATP biosynthetic process], in Hepatocytes, Cells, Cultured (PMID 25445804)
- the compound results in decreased ATP biosynthetic process, in Hepatocytes, Cells, Cultured (PMID 25445804, 29655783)
- the compound results in increased ATP metabolic process, in Myoblasts, Cardiac, Cell Line (PMID 33166663)
- [the compound results in increased ATP metabolic process] which results in decreased abundance of Adenosine Triphosphate, in Myoblasts, Cardiac, Cell Line (PMID 33166663)
- the compound results in increased autophagy, in Hepatocytes, Cells, Cultured (PMID 25445804)
- the compound results in decreased mitochondrial genome maintenance, in Myoblasts, Cardiac, Cell Line (PMID 33166663)
- the compound results in increased negative regulation of cell population proliferation, in Myoblasts, Cardiac, Cell Line (PMID 33166663)
- the compound results in increased negative regulation of mitochondrial membrane potential, in Myoblasts, Cardiac, Cell Line (PMID 33166663)
- 6-ketocholestanol inhibits the reaction [the compound results in increased oxidative phosphorylation uncoupler activity], in Liver, Mitochondria (PMID 25445804)
- 6-ketocholestanol inhibits the reaction [the compound results in increased oxidative phosphorylation uncoupler activity], in Hepatocytes, Cells, Cultured (PMID 25445804)
- the compound results in increased oxidative phosphorylation uncoupler activity, in Liver, Mitochondria (PMID 25445804)
- the compound results in increased oxidative phosphorylation uncoupler activity, in Hepatocytes, Cells, Cultured (PMID 25445804)
- EPHA2 protein inhibits the reaction [the compound results in increased positive regulation of apoptotic process], in Myocytes, Cardiac, Cell Line (PMID 39348200)
- the compound results in increased positive regulation of apoptotic process, in Myocytes, Cardiac, Cell Line (PMID 39348200)
- schizandrin C inhibits the reaction [the compound results in increased positive regulation of apoptotic process], in Myocytes, Cardiac, Cell Line (PMID 39348200)
- 6-ketocholestanol inhibits the reaction [the compound affects regulation of mitochondrial membrane permeability], in Hepatocytes, Cells, Cultured (PMID 25445804)
- the compound affects regulation of mitochondrial membrane permeability, in Hepatocytes, Cells, Cultured (PMID 25445804)
- 6-ketocholestanol inhibits the reaction [the compound affects regulation of mitochondrial membrane potential], in Hepatocytes, Cells, Cultured (PMID 25445804)
- EPHA2 protein inhibits the reaction [the compound affects regulation of mitochondrial membrane potential], in Myocytes, Cardiac, Cell Line, Mitochondria, Mitochondrial Membranes (PMID 39348200)
- the compound affects regulation of mitochondrial membrane potential, in Hepatocytes, Cells, Cultured (PMID 25445804)
- the compound affects regulation of mitochondrial membrane potential, in Myocytes, Cardiac, Cell Line, Mitochondria, Mitochondrial Membranes (PMID 39348200)

Compound: regorafenib (MeSH C559147)
